Relations of Homo sapiens ERBB4 in Comparative Toxicogenomics Database, through Pathway Commons
Gene-to-gene relations here were derived automatically, often by joining two papers through a shared chemical. They need not mean that one gene acts on the other.

ERBB4 controls expression of PGR [PMID 16912174, 20550710].
ERBB4 has its expression controlled by IL10 [PMID 16173061].
ERBB4 has its state changed by SLC22A6 [PMID 12388633, 12777371]; SLC22A9 [PMID 12388633, 12777371].
ERBB4 is affected by 17beta-estradiol [PMID 17872378, 19619570, 21185374]; 2,3,7,8-tetrachlorodibenzodioxine [PMID 19619570, 21889950]; 27-Hydroxycholesterol [PMID 17872378]; 4-hydroxynon-2-enal [PMID 12419474]; Arsenic [PMID 24675094, 25304211]; Arsenic Trioxide [PMID 19769630, 20458559]; CGP 52608 [PMID 28238834]; N-methyl-N'-nitro-N-nitrosoguanidine [PMID 12634122]; O-methyleugenol [PMID 32234424]; Resveratrol [PMID 19167446]; aflatoxin B1 [PMID 22100608, 27153756, 30157460, 32234424]; all-trans-retinoic acid [PMID 21934132, 23724009]; batimastat [PMID 9685416]; benzo[a]pyrene [PMID 27901495]; bis(2-chloroethyl) sulfide; bisphenol A [PMID 28505145, 31601247]; cadmium atom [PMID 35301059]; copper(II) sulfate [PMID 19549813]; coumestrol [PMID 19167446]; dexamethasone [PMID 16144937, 34189720]; doxorubicin [PMID 29803840]; etoposide [PMID 15228094]; ibuprofen [PMID 12777371]; irinotecan [PMID 15956246]; malathion [PMID 37047231].
ERBB4 is affected by methylarsonous acid [PMID 18448484]; methylmercury chloride [PMID 28001369]; nickel atom [PMID 24768652, 25583101]; ochratoxin A [PMID 16843263, 17311002, 18039657, 18413839, 22046346, 22124623 and 10 more]; phenylarsine oxide [PMID 9685416]; phorbol 13-acetate 12-myristate [PMID 9685416]; ponatinib [PMID 19878872]; pyrrolidine dithiocarbamate [PMID 9685416]; raloxifene hydrochloride [PMID 21185374]; sodium arsenite [PMID 18448484]; succimer [PMID 26378955]; sulindac sulfide [PMID 12777371]; sunitinib [PMID 31533062]; tert-butyl hydroperoxide [PMID 12419474]; testosterone [PMID 33359661]; trichostatin A [PMID 24935251]; valproic acid [PMID 23179753, 24383497, 26272509, 28001369, 29427782]; vorinostat [PMID 27188386].
ERBB4 is in a complex with RORA.